Hyperchlorhidrosis isolated (HCHLH)
KEGG disease H01302
Category: Inherited metabolic disorder

Hyperchlorhidrosis is excessive chloride secretion in sweat. Abnormal sweat chloride levels is found also in conjunction with various metabolic, endocrine, and dermatological disorders. Hyperchlorhidrosis isolated (HCHLH) is autosomal recessive nonsyndromic disorder characterized by excessive sweating and increased sweat chloride levels. HCHLH is caused by homozygous mutation in CA12, encoding carbonic anhydrase.

Genes
  CA12 (carbonic anhydrase 12)

Cross-references
  OMIM: 143860

References
  Feldshtein M et al. Hyperchlorhidrosis caused by homozygous mutation in CA12, encoding carbonic anhydrase XII. Am J Hum Genet 87:713-20 (2010) doi:10.1016/j.ajhg.2010.10.008
